Glycolysis in Methanococcus maripaludis
Subsystem of Richards2016 - Genome-scale metabolic reconstruction of Methanococcus maripaludis (iMR539) (BioModels BIOMD0000001099), a genome-scale metabolic model of Methanococcus maripaludis. It holds 2 reactions and 1 gene.

1. ADP:D-glucose 6-phosphotransferase, EC 2.7.1.147
   ADP + D-Glucose <=> D-glucose-6-phosphate + AMP  (cytosol)
   Genes: MMP1296

2. ADP:D-fructose-6-phosphate 1-phosphotransferase, EC 2.7.1.146
   ADP + D-fructose-6-phosphate <=> D-fructose-1,6-bisphosphate + AMP  (cytosol)
   Genes: MMP1296